Chorismate biosynthesis in Vibrio anguillarum (strain ATCC 68554 / 775) (Listonella anguillarum)

Class: Metabolic intermediate biosynthesis

Sub-pathway: chorismate from D-erythrose 4-phosphate and phosphoenolpyruvate
Step 7 of 7: Chorismate synthase, gene aroC (VAA_03439), UniProt P39198, EC 4.2.3.5
  5-O-(1-carboxyvinyl)-3-phosphoshikimate = chorismate + phosphate [RHEA:21020]
  Cofactors: FMNH2
  Function: Catalyzes the anti-1,4-elimination of the C-3 phosphate and the C-6 proR hydrogen from 5-enolpyruvylshikimate-3-phosphate (EPSP) to yield chorismate, which is the branch point compound that serves as the starting substrate for the three terminal pathways of aromatic amino acid biosynthesis. This reaction introduces a second double bond into the aromatic ring system.
  Evidence for the pathway: by sequence model
